Caption: The radical SAM enzyme DesII, responsible for the deamination of TDP-4-amino-4,6-dideoxy-d-glucose to give TDP-3-keto-4,6-dideoxy-d-glucose (15 → 16, ) in the biosynthetic pathway of desosamine, is a particularly noteworthy example., Desosamine (see 17) is a 3-dimethylamino-3,4,6-trideoxysugar derivative important for the antimicrobial activity of a number of macrolide antibiotics including erythromycin, methymycin and pikromycin., DesII, which contains the CxxxCxxC consensus sequence, has been verified to be a radical SAM enzyme on the basis of its dependence on SAM (1) and a reduced [4Fe-4S] cluster for enzymatic activity., Consistent with the established mechanisms for this class of enzymes, the DesII reaction is initiated with a hydrogen atom abstraction by the 5'-deoxyadenosyl radical (4). Using [3-2H]-15 as substrate, the transfer of the C-3 hydrogen atom from 15 to the C-5' position of SAM and/or 5'-deoxyadenosine (14) during turnover has been demonstrated. Subsequent radical mediated deamination of intermediate 22 (shown in ) to generate 16 may involve a 1,2-migration of the amino group (from C-4 to C-3), reminiscent of the catalytic mechanisms of ethanolamine ammonia lyase– and the dioldehydratases.,– The latter two enzymes rely on adenosylcobalamin instead of SAM to facilitate the radical induced 1,2-amino or 1,2-hydroxyl migration during the conversion of ethanolamine or ethylene glycol to acetaldehyde. DesII, therefore, represents an ideal system for detailed analysis and direct comparison of the chemistry underlying radical SAM versus adenosylcobalamin dependent radical mediated rearrangements in enzymology.
Paper: Stoichiometry of the Redox Neutral Deamination and Oxidative Dehydrogenation Reactions Catalyzed by the Radical SAM Enzyme DesII. Mark W. Ruszczycky, et al. J Am Chem Soc. ;132(7):2359-2369. PMC2833275, SF5
Pathway figure: Stoichiometry of the Redox Neutral Deamination and Oxidative Dehydrogenation Reactions Catalyzed by the Radical SAM Enzyme DesII
